# Mediator complex
Organism: Mus musculus
Source: CORUM 5.0

Subunits:
Brd4
Med14
Med16
Med17
Med20
Med21
Med4
Med6
Med7